an alpha-L-Fuc-(1->2)-beta-D-Gal-(1->4)-beta-D-GlcNAc derivative + GDP-beta-L-fucose = an alpha-L-Fuc-(1->2)-beta-D-Gal-(1->4)-[alpha-L-Fuc-(1->3)]-beta-D-GlcNAc derivative + GDP + H(+)
Rhea reaction RHEA:77191

Participants:
- an alpha-L-Fuc-(1->2)-beta-D-Gal-(1->4)-beta-D-GlcNAc derivative [α-L-fucosyl-(1→2)-β-D-galactosyl-(1→4)-N-acetyl-β-D-glucosaminide]: CHEBI:133510; formula C20H34NO15R, charge 0; SMILES *O[C@@H]1O[C@H](CO)[C@@H](O[C@@H]2O[C@H](CO)[C@H](O)[C@H](O)[C@H]2O[C@@H]2O[C@@H](C)[C@@H](O)[C@@H](O)[C@@H]2O)[C@H](O)[C@H]1NC(C)=O
- GDP-beta-L-fucose [GDP-β-L-fucose(2−)]: CHEBI:57273; formula C16H23N5O15P2, charge -2; SMILES C[C@@H]1O[C@H](OP(=O)([O-])OP(=O)([O-])OC[C@H]2O[C@@H](n3cnc4c(=O)[nH]c(N)nc43)[C@H](O)[C@@H]2O)[C@@H](O)[C@H](O)[C@@H]1O
- an alpha-L-Fuc-(1->2)-beta-D-Gal-(1->4)-[alpha-L-Fuc-(1->3)]-beta-D-GlcNAc derivative [α-L-fucosyl-(1→2)-β-D-galactosyl-(1→4)-[α-L-fucosyl-(1→3)]-N-acetyl-β-D-glucosaminide]: CHEBI:195560; formula C26H44NO19R, charge 0; SMILES *O[C@@H]1O[C@H](CO)[C@@H](O[C@@H]2O[C@H](CO)[C@H](O)[C@H](O)[C@H]2O[C@@H]2O[C@@H](C)[C@@H](O)[C@@H](O)[C@@H]2O)[C@H](O[C@@H]2O[C@@H](C)[C@@H](O)[C@@H](O)[C@@H]2O)[C@H]1NC(C)=O
- GDP [GDP(3−)]: CHEBI:58189; formula C10H12N5O11P2, charge -3; SMILES Nc1nc2c(ncn2[C@@H]2O[C@H](COP(=O)([O-])OP(=O)([O-])[O-])[C@@H](O)[C@H]2O)c(=O)[nH]1
- H(+) [hydron]: CHEBI:15378; formula H, charge 1; SMILES [H+]
Reaction SMILES (left to right): *O[C@@H]1O[C@H](CO)[C@@H](O[C@@H]2O[C@H](CO)[C@H](O)[C@H](O)[C@H]2O[C@@H]2O[C@@H](C)[C@@H](O)[C@@H](O)[C@@H]2O)[C@H](O)[C@H]1NC(C)=O.C[C@@H]1O[C@H](OP(=O)([O-])OP(=O)([O-])OC[C@H]2O[C@@H](N3/C=N\C4=C3N=C(N)NC4=O)[C@H](O)[C@@H]2O)[C@@H](O)[C@H](O)[C@@H]1O>>*O[C@@H]1O[C@H](CO)[C@@H](O[C@@H]2O[C@H](CO)[C@H](O)[C@H](O)[C@H]2O[C@@H]2O[C@@H](C)[C@@H](O)[C@@H](O)[C@@H]2O)[C@H](O[C@@H]2O[C@@H](C)[C@@H](O)[C@@H](O)[C@@H]2O)[C@H]1NC(C)=O.NC1=NC2=C(N=CN2[C@@H]2O[C@H](COP(=O)([O-])OP(=O)([O-])[O-])[C@@H](O)[C@H]2O)C(=O)N1.[H+]
Status: approved, chemically balanced.
Cross-references: MetaCyc RXN-18249

Enzymes curated in Swiss-Prot (7 proteins, 7 organisms):
- Homo sapiens (Human): FUT9, 4-galactosyl-N-acetylglucosaminide 3-alpha-L-fucosyltransferase 9 (Q9Y231; physiological direction left-to-right; experimental; PMID:37202521)
- Bos taurus (Bovine): FUT9, 4-galactosyl-N-acetylglucosaminide 3-alpha-L-fucosyltransferase 9 (Q8HZR2; physiological direction left-to-right; by similarity)
- Canis lupus familiaris (Dog) (Canis familiaris): FUT9, 4-galactosyl-N-acetylglucosaminide 3-alpha-L-fucosyltransferase 9 (Q659L1; physiological direction left-to-right; by similarity)
- Cricetulus griseus (Chinese hamster) (Cricetulus barabensis griseus): FUT9, 4-galactosyl-N-acetylglucosaminide 3-alpha-L-fucosyltransferase 9 (Q9JIG1; physiological direction left-to-right; by similarity)
- Mus musculus (Mouse): Fut9, 4-galactosyl-N-acetylglucosaminide 3-alpha-L-fucosyltransferase 9 (O88819; physiological direction left-to-right; by similarity)
- Pan troglodytes (Chimpanzee): FUT9, 4-galactosyl-N-acetylglucosaminide 3-alpha-L-fucosyltransferase 9 (Q659L0; physiological direction left-to-right; by similarity)
- Rattus norvegicus (Rat): Fut9, 4-galactosyl-N-acetylglucosaminide 3-alpha-L-fucosyltransferase 9 (Q99JB3; physiological direction left-to-right; by similarity)

Literature: PMID:37202521
